Curated chemical-gene interactions, Comparative Toxicogenomics Database (part 1 of 3)
Organism: Homo sapiens

The compound results in increased expression of mRNA:
- CYP4A11 (PMID 16712844)
- LDLR (PMID 23150725)

The compound results in decreased expression of mRNA:
- FAS (PMID 16712844)

The compound results in decreased expression of protein:
- LAT2 (PMID 23001822)

The compound results in increased activity of protein:
- PPARD (PMID 21543282)

Interactions in context:
- the compound inhibits the reaction [[Cadmium Chloride results in increased abundance of Cadmium] which results in increased palmitoylation of AARS1 protein] (PMID 38195004)
- the compound inhibits the reaction [[Cadmium Chloride results in increased abundance of Cadmium] which results in increased palmitoylation of ABCA13 protein] (PMID 38195004)
- the compound inhibits the reaction [[Cadmium Chloride results in increased abundance of Cadmium] which results in increased palmitoylation of ABCD3 protein] (PMID 38195004)
- the compound inhibits the reaction [[Cadmium Chloride results in increased abundance of Cadmium] which results in increased palmitoylation of ACO2 protein] (PMID 38195004)
- the compound inhibits the reaction [[Cadmium Chloride results in increased abundance of Cadmium] which results in increased palmitoylation of ACP2 protein] (PMID 38195004)
- the compound inhibits the reaction [[Cadmium Chloride results in increased abundance of Cadmium] which results in increased palmitoylation of ADAM10 protein] (PMID 38195004)
- the compound inhibits the reaction [[Cadmium Chloride results in increased abundance of Cadmium] which results in increased palmitoylation of ADCY6 protein] (PMID 38195004)
- the compound inhibits the reaction [[Cadmium Chloride results in increased abundance of Cadmium] which results in increased palmitoylation of ADH5 protein] (PMID 38195004)
- the compound inhibits the reaction [[Cadmium Chloride results in increased abundance of Cadmium] which results in increased palmitoylation of ALCAM protein] (PMID 38195004)
- the compound inhibits the reaction [[Cadmium Chloride results in increased abundance of Cadmium] which results in increased palmitoylation of ANKFY1 protein] (PMID 38195004)
- the compound inhibits the reaction [[Cadmium Chloride results in increased abundance of Cadmium] which results in increased palmitoylation of ANO6 protein] (PMID 38195004)
- the compound inhibits the reaction [[Cadmium Chloride results in increased abundance of Cadmium] which results in increased palmitoylation of ANPEP protein] (PMID 38195004)
- the compound inhibits the reaction [[Cadmium Chloride results in increased abundance of Cadmium] which results in increased palmitoylation of ANXA11 protein] (PMID 38195004)
- the compound inhibits the reaction [[Cadmium Chloride results in increased abundance of Cadmium] which results in increased palmitoylation of AP2S1 protein] (PMID 38195004)
- the compound inhibits the reaction [[Cadmium Chloride results in increased abundance of Cadmium] which results in increased palmitoylation of ASPH protein] (PMID 38195004)
- the compound inhibits the reaction [[Cadmium Chloride results in increased abundance of Cadmium] which results in increased palmitoylation of ATAD3C protein] (PMID 38195004)
- the compound inhibits the reaction [[Cadmium Chloride results in increased abundance of Cadmium] which results in increased palmitoylation of ATG3 protein] (PMID 38195004)
- the compound inhibits the reaction [[Cadmium Chloride results in increased abundance of Cadmium] which results in increased palmitoylation of ATP11B protein] (PMID 38195004)
- the compound inhibits the reaction [[Cadmium Chloride results in increased abundance of Cadmium] which results in increased palmitoylation of AUP1 protein] (PMID 38195004)
- the compound inhibits the reaction [[Cadmium Chloride results in increased abundance of Cadmium] which results in increased palmitoylation of BLMH protein] (PMID 38195004)
- the compound inhibits the reaction [[Cadmium Chloride results in increased abundance of Cadmium] which results in increased palmitoylation of BRCA2 protein] (PMID 38195004)
- the compound inhibits the reaction [[Cadmium Chloride results in increased abundance of Cadmium] which results in increased palmitoylation of BTN2A1 protein] (PMID 38195004)
- the compound inhibits the reaction [[Cadmium Chloride results in increased abundance of Cadmium] which results in increased palmitoylation of C12ORF50 protein] (PMID 38195004)
- the compound inhibits the reaction [[Cadmium Chloride results in increased abundance of Cadmium] which results in increased palmitoylation of C12ORF75 protein] (PMID 38195004)
- the compound inhibits the reaction [[Cadmium Chloride results in increased abundance of Cadmium] which results in increased palmitoylation of CALHM5 protein] (PMID 38195004)
- the compound inhibits the reaction [[Cadmium Chloride results in increased abundance of Cadmium] which results in increased palmitoylation of CALR protein] (PMID 38195004)
- the compound inhibits the reaction [[Cadmium Chloride results in increased abundance of Cadmium] which results in increased palmitoylation of CAPRIN1 protein] (PMID 38195004)
- the compound inhibits the reaction [[Cadmium Chloride results in increased abundance of Cadmium] which results in increased palmitoylation of CCDC174 protein] (PMID 38195004)
- the compound inhibits the reaction [[Cadmium Chloride results in increased abundance of Cadmium] which results in increased palmitoylation of CCDC86 protein] (PMID 38195004)
- the compound inhibits the reaction [[Cadmium Chloride results in increased abundance of Cadmium] which results in increased palmitoylation of CD151 protein] (PMID 38195004)
- the compound inhibits the reaction [[Cadmium Chloride results in increased abundance of Cadmium] which results in increased palmitoylation of CD276 protein] (PMID 38195004)
- the compound inhibits the reaction [[Cadmium Chloride results in increased abundance of Cadmium] which results in increased palmitoylation of CD68 protein] (PMID 38195004)
- the compound inhibits the reaction [[Cadmium Chloride results in increased abundance of Cadmium] which results in increased palmitoylation of CD81 protein] (PMID 38195004)
- the compound inhibits the reaction [[Cadmium Chloride results in increased abundance of Cadmium] which results in increased palmitoylation of CD9 protein] (PMID 38195004)
- the compound inhibits the reaction [[Cadmium Chloride results in increased abundance of Cadmium] which results in increased palmitoylation of CDC42SE2 protein] (PMID 38195004)
- the compound inhibits the reaction [[Cadmium Chloride results in increased abundance of Cadmium] which results in increased palmitoylation of CDK12 protein] (PMID 38195004)
- the compound promotes the reaction [Tretinoin results in increased expression of CEBPB mRNA] (PMID 30076181)
- the compound inhibits the reaction [[Cadmium Chloride results in increased abundance of Cadmium] which results in increased palmitoylation of CLCN6 protein] (PMID 38195004)
- the compound inhibits the reaction [[Cadmium Chloride results in increased abundance of Cadmium] which results in increased palmitoylation of CLCN7 protein] (PMID 38195004)
- the compound inhibits the reaction [[Cadmium Chloride results in increased abundance of Cadmium] which results in increased palmitoylation of CNN3 protein] (PMID 38195004)
- the compound inhibits the reaction [[Cadmium Chloride results in increased abundance of Cadmium] which results in increased palmitoylation of CNST protein] (PMID 38195004)
- the compound inhibits the reaction [[Cadmium Chloride results in increased abundance of Cadmium] which results in increased palmitoylation of COL12A1 protein] (PMID 38195004)
- the compound inhibits the reaction [[Cadmium Chloride results in increased abundance of Cadmium] which results in increased expression of COL1A1 mRNA] (PMID 38195004)
- the compound inhibits the reaction [[Cadmium Chloride results in increased abundance of Cadmium] which results in increased palmitoylation of COPS3 protein] (PMID 38195004)
- the compound inhibits the reaction [[Cadmium Chloride results in increased abundance of Cadmium] which results in increased palmitoylation of CREBRF protein] (PMID 38195004)
- the compound inhibits the reaction [[Cadmium Chloride results in increased abundance of Cadmium] which results in increased palmitoylation of CSNK1G3 protein] (PMID 38195004)
- the compound inhibits the reaction [[Cadmium Chloride results in increased abundance of Cadmium] which results in increased palmitoylation of CSPG4 protein] (PMID 38195004)
- the compound inhibits the reaction [[Cadmium Chloride results in increased abundance of Cadmium] which results in increased palmitoylation of CTDSP1 protein] (PMID 38195004)
- the compound inhibits the reaction [[Cadmium Chloride results in increased abundance of Cadmium] which results in increased palmitoylation of CTDSP2 protein] (PMID 38195004)
- the compound inhibits the reaction [[Cadmium Chloride results in increased abundance of Cadmium] which results in increased palmitoylation of CTNNA2 protein] (PMID 38195004)
- the compound inhibits the reaction [[Cadmium Chloride results in increased abundance of Cadmium] which results in increased palmitoylation of CTSB protein] (PMID 38195004)
- the compound inhibits the reaction [[Cadmium Chloride results in increased abundance of Cadmium] which results in increased palmitoylation of CTSL protein] (PMID 38195004)
- the compound inhibits the reaction [[Cadmium Chloride results in increased abundance of Cadmium] which results in increased palmitoylation of CYB5B protein] (PMID 38195004)
- the compound inhibits the reaction [[Cadmium Chloride results in increased abundance of Cadmium] which results in increased palmitoylation of CYCS protein] (PMID 38195004)
- the compound inhibits the reaction [[Cadmium Chloride results in increased abundance of Cadmium] which results in increased palmitoylation of CYRIB protein] (PMID 38195004)
- the compound inhibits the reaction [[Cadmium Chloride results in increased abundance of Cadmium] which results in increased palmitoylation of CYSTM1 protein] (PMID 38195004)
- the compound inhibits the reaction [[Cadmium Chloride results in increased abundance of Cadmium] which results in increased palmitoylation of DAD1 protein] (PMID 38195004)
- the compound inhibits the reaction [[Cadmium Chloride results in increased abundance of Cadmium] which results in increased palmitoylation of DAGLB protein] (PMID 38195004)
- the compound inhibits the reaction [[Cadmium Chloride results in increased abundance of Cadmium] which results in increased palmitoylation of DCTN2 protein] (PMID 38195004)
- the compound inhibits the reaction [[Cadmium Chloride results in increased abundance of Cadmium] which results in increased palmitoylation of DDOST protein] (PMID 38195004)
- the compound inhibits the reaction [[Cadmium Chloride results in increased abundance of Cadmium] which results in increased palmitoylation of DERL2 protein] (PMID 38195004)
- the compound inhibits the reaction [[Cadmium Chloride results in increased abundance of Cadmium] which results in increased palmitoylation of DHX15 protein] (PMID 38195004)
- the compound inhibits the reaction [[Cadmium Chloride results in increased abundance of Cadmium] which results in increased palmitoylation of DKC1 protein] (PMID 38195004)
- the compound inhibits the reaction [[Cadmium Chloride results in increased abundance of Cadmium] which results in increased palmitoylation of DNAJC13 protein] (PMID 38195004)
- the compound inhibits the reaction [[Cadmium Chloride results in increased abundance of Cadmium] which results in increased palmitoylation of DNAJC5 protein] (PMID 38195004)
- the compound inhibits the reaction [[Cadmium Chloride results in increased abundance of Cadmium] which results in increased palmitoylation of DOT1L protein] (PMID 38195004)
- the compound inhibits the reaction [[Cadmium Chloride results in increased abundance of Cadmium] which results in increased palmitoylation of DPP4 protein] (PMID 38195004)
- the compound inhibits the reaction [[Cadmium Chloride results in increased abundance of Cadmium] which results in increased palmitoylation of DSG1 protein] (PMID 38195004)
- the compound inhibits the reaction [[Cadmium Chloride results in increased abundance of Cadmium] which results in increased palmitoylation of DSG2 protein] (PMID 38195004)
- the compound inhibits the reaction [[Cadmium Chloride results in increased abundance of Cadmium] which results in increased palmitoylation of DSP protein] (PMID 38195004)
- the compound inhibits the reaction [[Cadmium Chloride results in increased abundance of Cadmium] which results in increased palmitoylation of EEA1 protein] (PMID 38195004)
- the compound inhibits the reaction [[Cadmium Chloride results in increased abundance of Cadmium] which results in increased palmitoylation of EFCAB14 protein] (PMID 38195004)
- the compound inhibits the reaction [[Cadmium Chloride results in increased abundance of Cadmium] which results in increased palmitoylation of EIF1 protein] (PMID 38195004)
- the compound inhibits the reaction [[Cadmium Chloride results in increased abundance of Cadmium] which results in increased palmitoylation of EIF3L protein] (PMID 38195004)
- the compound inhibits the reaction [[Cadmium Chloride results in increased abundance of Cadmium] which results in increased palmitoylation of EIF4A1 protein] (PMID 38195004)
- the compound inhibits the reaction [[Cadmium Chloride results in increased abundance of Cadmium] which results in increased palmitoylation of EIF5A protein] (PMID 38195004)
- the compound inhibits the reaction [[Cadmium Chloride results in increased abundance of Cadmium] which results in increased palmitoylation of EIF6 protein] (PMID 38195004)
- the compound inhibits the reaction [[Cadmium Chloride results in increased abundance of Cadmium] which results in increased palmitoylation of ELOVL1 protein] (PMID 38195004)
- the compound inhibits the reaction [[Cadmium Chloride results in increased abundance of Cadmium] which results in increased palmitoylation of ELOVL5 protein] (PMID 38195004)
- the compound inhibits the reaction [[Cadmium Chloride results in increased abundance of Cadmium] which results in increased palmitoylation of EMILIN1 protein] (PMID 38195004)
- the compound inhibits the reaction [[Cadmium Chloride results in increased abundance of Cadmium] which results in increased palmitoylation of ENG protein] (PMID 38195004)
- the compound inhibits the reaction [[Cadmium Chloride results in increased abundance of Cadmium] which results in increased palmitoylation of ENPP2 protein] (PMID 38195004)
- the compound inhibits the reaction [[Cadmium Chloride results in increased abundance of Cadmium] which results in increased palmitoylation of ERGIC1 protein] (PMID 38195004)
- the compound inhibits the reaction [[Cadmium Chloride results in increased abundance of Cadmium] which results in increased palmitoylation of ERGIC3 protein] (PMID 38195004)
- the compound inhibits the reaction [[Cadmium Chloride results in increased abundance of Cadmium] which results in increased palmitoylation of ERH protein] (PMID 38195004)
- the compound inhibits the reaction [[Cadmium Chloride results in increased abundance of Cadmium] which results in increased palmitoylation of FABP5 protein] (PMID 38195004)
- the compound inhibits the reaction [[Cadmium Chloride results in increased abundance of Cadmium] which results in increased palmitoylation of FAM114A1 protein] (PMID 38195004)
- the compound inhibits the reaction [[Cadmium Chloride results in increased abundance of Cadmium] which results in increased palmitoylation of FAM157C protein] (PMID 38195004)
- the compound inhibits the reaction [[Cadmium Chloride results in increased abundance of Cadmium] which results in increased palmitoylation of FAM171A1 protein] (PMID 38195004)
- the compound inhibits the reaction [[Cadmium Chloride results in increased abundance of Cadmium] which results in increased palmitoylation of FAU protein] (PMID 38195004)
- the compound inhibits the reaction [[Cadmium Chloride results in increased abundance of Cadmium] which results in increased palmitoylation of FBN1 protein] (PMID 38195004)
- the compound inhibits the reaction [[Cadmium Chloride results in increased abundance of Cadmium] which results in increased palmitoylation of FIBCD1 protein] (PMID 38195004)
- the compound inhibits the reaction [[Cadmium Chloride results in increased abundance of Cadmium] which results in increased palmitoylation of FIP1L1 protein] (PMID 38195004)
- the compound inhibits the reaction [[Cadmium Chloride results in increased abundance of Cadmium] which results in increased palmitoylation of FKBP9 protein] (PMID 38195004)
- the compound inhibits the reaction [[Cadmium Chloride results in increased abundance of Cadmium] which results in increased palmitoylation of FKRP protein] (PMID 38195004)
- the compound inhibits the reaction [[Cadmium Chloride results in increased abundance of Cadmium] which results in increased palmitoylation of FLII protein] (PMID 38195004)
- the compound inhibits the reaction [[Cadmium Chloride results in increased abundance of Cadmium] which results in increased palmitoylation of FLOT2 protein] (PMID 38195004)
- the compound inhibits the reaction [[Cadmium Chloride results in increased abundance of Cadmium] which results in increased expression of FN1 mRNA] (PMID 38195004)
- the compound inhibits the reaction [[Cadmium Chloride results in increased abundance of Cadmium] which results in increased palmitoylation of FNDC3A protein] (PMID 38195004)
- the compound inhibits the reaction [[Cadmium Chloride results in increased abundance of Cadmium] which results in increased palmitoylation of FNDC5 protein] (PMID 38195004)
- the compound inhibits the reaction [[Cadmium Chloride results in increased abundance of Cadmium] which results in increased palmitoylation of GALNT2 protein] (PMID 38195004)
- the compound inhibits the reaction [[Cadmium Chloride results in increased abundance of Cadmium] which results in increased palmitoylation of GART protein] (PMID 38195004)
- the compound inhibits the reaction [[Cadmium Chloride results in increased abundance of Cadmium] which results in increased palmitoylation of GDI2 protein] (PMID 38195004)
- the compound inhibits the reaction [[Cadmium Chloride results in increased abundance of Cadmium] which results in increased palmitoylation of GNA11 protein] (PMID 38195004)
- the compound inhibits the reaction [[Cadmium Chloride results in increased abundance of Cadmium] which results in increased palmitoylation of GNAQ protein] (PMID 38195004)
- the compound inhibits the reaction [[Cadmium Chloride results in increased abundance of Cadmium] which results in increased palmitoylation of GPC1 protein] (PMID 38195004)
- the compound inhibits the reaction [[Cadmium Chloride results in increased abundance of Cadmium] which results in increased palmitoylation of GPI protein] (PMID 38195004)
- the compound inhibits the reaction [[Cadmium Chloride results in increased abundance of Cadmium] which results in increased palmitoylation of GPRC5A protein] (PMID 38195004)
- the compound inhibits the reaction [[Cadmium Chloride results in increased abundance of Cadmium] which results in increased palmitoylation of GPX4 protein] (PMID 38195004)
- the compound inhibits the reaction [[Cadmium Chloride results in increased abundance of Cadmium] which results in increased palmitoylation of GRAMD2B protein] (PMID 38195004)
- the compound inhibits the reaction [[Cadmium Chloride results in increased abundance of Cadmium] which results in increased palmitoylation of GRIN3A protein] (PMID 38195004)
- the compound inhibits the reaction [[Cadmium Chloride results in increased abundance of Cadmium] which results in increased palmitoylation of GSN protein] (PMID 38195004)
- the compound inhibits the reaction [[Cadmium Chloride results in increased abundance of Cadmium] which results in increased palmitoylation of GSTO1 protein] (PMID 38195004)

Compound: 2-bromopalmitate (MeSH C022776)
